Current Understanding of Asthma Pathogenesis and Biomarkers
Current Understanding of Asthma Pathogenesis and Biomarkers. Nazia Habib, et al. Cells. 2022 Sep;11(17):2764. PMC9454904, F2

Mechanism of Th2-low asthma. Th17 cytokines: Bacteria promote Th17 cell differentiation via antigen-presenting cells (APCs). Variants in the IL-17 pathway genes also contribute to IL-17 upregulation. IL-17 can stimulate epithelial cells and fibroblasts to release neutrophil chemoattractants CXCL1/5/8 which recruit neutrophils to the lungs. Furthermore, IL-17A enhances airway smooth muscle contraction, migration, and proliferation, which facilitates AHR and airway remodeling, Th1 cytokines: Infection and epithelial injury promote Th1 cell maturation and secrete Th1 cytokines, including TNF-α and IFN-γ. TNF-α synergizes with IL-17 cytokines to promote neutrophil recruitment. Furthermore, TNF-α enhances airway smooth muscle contraction. IFN-γ and TNF-α upregulate Ca2+signaling in airway smooth muscle and induces AHR. In addition, IFN-γ promotes neutrophil recruitment in the presence of IL-17 cytokines.

Possible Homo sapiens genes, matched automatically to the figure's text: APCS, CXCL8, CXCL5, CXCL1, TNF
Possible Mus musculus genes, matched automatically to the figure's text: Apcs, Cxcl5, Cxcl1, Tnf
